# calpain-8
KEGG ortholog K08577
Symbol: CAPN8
EC: 3.4.22.-

[Functional classification]
* KEGG Orthology (KO) > Brite Hierarchies > Protein families: metabolism > Peptidases and inhibitors
* Peptidases and inhibitors > Cysteine peptidases > Family C2: calpain family

[Genes in model organisms]
* Homo sapiens (human): CAPN8
* Mus musculus (house mouse): Capn8
* Rattus norvegicus (rat): Capn8

[Cross-references]
* GO: 0004198

[References]
* Hata S et al. Stomach-specific calpain, nCL-2/calpain 8, is active without calpain regulatory subunit and oligomerizes through C2-like domains. J Biol Chem 282:27847-56 (2007) doi:10.1074/jbc.M703168200
